NPM1: innate immunity interactions
Curated in InnateDB. Organism: Homo sapiens.

APP physically associates with NPM1 (physical association). protein array, PMID 21832049